RHEA:78975: phosphomevalonate dehydratase

Enzyme classification: EC 4.2.1.182, phosphomevalonate dehydratase
Equation: (R)-5-phosphomevalonate = (2E)-3-methyl-5-phosphooxypent-2-enoate + H2O
Left side:
- (R)-5-phosphomevalonate [(R)-5-phosphonatomevalonate(3−)]: CHEBI:58146; formula C6H10O7P, charge -3; SMILES C[C@@](O)(CCOP(=O)([O-])[O-])CC(=O)[O-]
Right side:
- (2E)-3-methyl-5-phosphooxypent-2-enoate [(2E)-3-methylpent-2-enoate 5-phosphate(3−)]: CHEBI:229665; formula C6H8O6P, charge -3; SMILES C/C(=C\C(=O)[O-])CCOP(=O)([O-])[O-]
- H2O [water]: CHEBI:15377; formula H2O, charge 0; SMILES O
Reaction SMILES (left to right): C[C@@](O)(CCOP(=O)([O-])[O-])CC(=O)[O-]>>C/C(=C\C(=O)[O-])CCOP(=O)([O-])[O-].[H]O[H]
Status: approved, chemically balanced.
Cross-references: MetaCyc RXN-21277; KEGG R12894

Enzymes curated in Swiss-Prot (22 proteins, 17 organisms):
- Aeropyrum pernix (strain ATCC 700893 / DSM 11879 / JCM 9820 / NBRC 100138 / K1): APE_2089, Phosphomevalonate dehydratase small subunit (Q9YA49; physiological direction left-to-right; experimental; PMID:30224495, PMID:36992929); APE_2087.1, Phosphomevalonate dehydratase large subunit (Q9YA51; physiological direction left-to-right; experimental; PMID:30224495, PMID:36992929)
- Archaeoglobus fulgidus (strain ATCC 49558 / DSM 4304 / JCM 9628 / NBRC 100126 / VC-16): AF_0055, Phosphomevalonate dehydratase small subunit (O30181; physiological direction left-to-right; by sequence model)
- Methanocaldococcus jannaschii (strain ATCC 43067 / DSM 2661 / JAL-1 / JCM 10045 / NBRC 100440) (Methanococcus jannaschii): MJ1313, Phosphomevalonate dehydratase large subunit (Q58709; physiological direction left-to-right; by similarity); MJ1407, Phosphomevalonate dehydratase small subunit (Q58802; physiological direction left-to-right; by sequence model)
- Methanocella arvoryzae (strain DSM 22066 / NBRC 105507 / MRE50): UNCMA_29450, Phosphomevalonate dehydratase small subunit (Q0W8R3; physiological direction left-to-right; by sequence model)
- Methanococcoides burtonii (strain DSM 6242 / NBRC 107633 / OCM 468 / ACE-M): Mbur_1471, Phosphomevalonate dehydratase small subunit (Q12VZ8; physiological direction left-to-right; by sequence model)
- Methanopyrus kandleri (strain AV19 / DSM 6324 / JCM 9639 / NBRC 100938): MK1486, Phosphomevalonate dehydratase small subunit (Q8TVA6; physiological direction left-to-right; by similarity)
- Methanosarcina acetivorans (strain ATCC 35395 / DSM 2834 / JCM 12185 / C2A): MA_0244, Phosphomevalonate dehydratase small subunit (Q8TU30; physiological direction left-to-right; by sequence model)
- Methanosarcina mazei (strain ATCC BAA-159 / DSM 3647 / Goe1 / Go1 / JCM 11833 / OCM 88) (Methanosarcina frisia): MM_1525, Phosphomevalonate dehydratase large subunit (Q8PWQ1; physiological direction left-to-right; curator inference; PMID:31924615); MM_1524, Phosphomevalonate dehydratase small subunit (Q8PWQ2; physiological direction left-to-right; curator inference; PMID:31924615)
- Methanothermobacter thermautotrophicus (strain ATCC 29096 / DSM 1053 / JCM 10044 / NBRC 100330 / Delta H) (Methanobacterium thermoautotrophicum): MTH_1421, Phosphomevalonate dehydratase large subunit (O27472; physiological direction left-to-right; by similarity); MTH_1530, Phosphomevalonate dehydratase small subunit (O27573; physiological direction left-to-right; by sequence model)
- Methanothrix thermoacetophila (strain DSM 6194 / JCM 14653 / NBRC 101360 / PT) (Methanosaeta thermophila): Mthe_0208, Phosphomevalonate dehydratase small subunit (A0B5N2; physiological direction left-to-right; by sequence model)
- Pyrococcus abyssi (strain GE5 / Orsay): PYRAB16150, Phosphomevalonate dehydratase small subunit (Q9UY93; physiological direction left-to-right; by sequence model)
- Pyrococcus furiosus (strain ATCC 43587 / DSM 3638 / JCM 8422 / Vc1): PF0391, Phosphomevalonate dehydratase small subunit (Q8U3R5; physiological direction left-to-right; by sequence model)
- Pyrococcus horikoshii (strain ATCC 700860 / DSM 12428 / JCM 9974 / NBRC 100139 / OT-3): PH0353, Phosphomevalonate dehydratase small subunit (O58091; physiological direction left-to-right; by sequence model)
- Thermococcus gammatolerans (strain DSM 15229 / JCM 11827 / EJ3): TGAM_1119, Phosphomevalonate dehydratase small subunit (C5A5V9; physiological direction left-to-right; by sequence model)
- Thermococcus kodakarensis (strain ATCC BAA-918 / JCM 12380 / KOD1) (Pyrococcus kodakaraensis (strain KOD1)): TK1249, Phosphomevalonate dehydratase large subunit (Q5JGJ6; physiological direction left-to-right; by similarity); TK1248, Phosphomevalonate dehydratase small subunit (Q5JGJ7; physiological direction left-to-right; by sequence model)
- Thermococcus onnurineus (strain NA1): TON_0513, Phosphomevalonate dehydratase small subunit (B6YU58; physiological direction left-to-right; by sequence model)
- Thermococcus sibiricus (strain DSM 12597 / MM 739): TSIB_1943, Phosphomevalonate dehydratase small subunit (C6A011; physiological direction left-to-right; by sequence model)

Literature: PMID:31924615, PMID:36992929, PMID:30224495
